Ortholog: Adenoviridae pre-hexon-linking protein VIII
KEGG ortholog K26002
Symbol: L4

[Pathways]
  Virion - Adenovirus (map03267)

[Functional classification]
  KEGG Orthology (KO) > Brite Hierarchies > Viral protein families > Viral proteins
  Viral proteins > dsDNA viruses > Human adenovirus

[References]
  Ishiko H et al. Novel human adenovirus causing nosocomial epidemic keratoconjunctivitis. J Clin Microbiol 46:2002-8 (2008) doi:10.1128/JCM.01835-07
  Reddy VS and Nemerow GR. Structures and organization of adenovirus cement proteins provide insights into the role of capsid maturation in virus entry and infection. Proc Natl Acad Sci U S A 111:11715-20 (2014) doi:10.1073/pnas.1408462111
